# comR regulon

Organism: Escherichia coli str. K-12 substr. MG1655
Source: Abasy Atlas

Repressed targets (1):
- bhsA (b1112), outer membrane protein involved in copper permeability, stress resistance and biofilm formation: strong evidence

Regulator gene: b1111, DNA-binding transcriptional repressor ComR
